Desmocollin-2 (gene DSC2, UniProt P33545, BMDBP02737, locus 24q21-q22)

Organism: Bos taurus
Type: enzyme
General function: Involved in calcium ion binding
Specific function: Component of intercellular desmosome junctions. Involved in the interaction of plaque proteins and intermediate filaments mediating cell-cell adhesion. May contribute to epidermal cell positioning (stratification) by mediating differential adhesiveness between cells that express different isoforms.

Associated metabolites:
Calcium